iturelix
Mus musculus, Comparative Toxicogenomics Database, MeSH C057022

Iturelix results in increased expression of mRNA:
- Cst8 (PMID 16837735)
